Pathway figure: Mechanisms by which phthalates affect epithelial-mesenchymal transition (EMT)
Paper: The potential mechanisms underlying phthalate-induced hypospadias: a systematic review of rodent model studies. Youtian Zhang, et al. Front Endocrinol (Lausanne). 2024;15(NA). PMC11652206, F3
Automatic matches of the figure's words to Homo sapiens gene names (unchecked): ROCK2, ROCK1, DBP, AR, CDH1, PFN2, SMAD2, SMAD3, SMAD4, CDH2

Caption: Mechanisms by which phthalates affect epithelial-mesenchymal transition (EMT). (A) The green arrows indicate that both DEHP and DBP have inhibitory effects on EMT. DEHP could reduce the expression of the TGF-β/Smad pathway by directly inhibiting or downregulating PFN2, thereby suppressing EMT. Simultaneously, DBP also inhibited EMT not only by upregulating IP3R and intracellular calcium levels, but also by affecting the expression of AR and ERα. The red arrows show that DBP has a promoting effect on EMT. DBP increased TGF-β expression by promoting NAP-2 secretion in the vascular endothelium, which in turn enhanced EMT in urethral epithelial cells. Furthermore, DBP could induce autophagy by impairing androgen signaling and enhance the EMT process through the autophagy-lysosome pathway. (B) Changes in EMT levels in phthalate-treated neonatal rats at different sampling times. (Solid arrows represent mechanisms that have been demonstrated in the included studies). Dashed arrows indicate that mechanisms were proposed but were not experimentally validated in the included studies. Diamond-shaped icons represent the mechanisms that have been validated in vitro experiment in the included studies)
